Trans-cinnamate biosynthesis in Narcissus pseudonarcissus (Daffodil)

Class: Phenylpropanoid metabolism

Sub-pathway: trans-cinnamate from L-phenylalanine
Step 1 of 1: Phenylalanine ammonia-lyase 1, gene PAL1, UniProt A0A2H5AIW0, EC 4.3.1.24
  L-phenylalanine = (E)-cinnamate + NH4(+) [RHEA:21384]
  Location: Cytoplasm
  Evidence for the pathway: by similarity
Step 1 of 1: Phenylalanine ammonia-lyase 2, gene PAL2, UniProt A0A2H5AIY6, EC 4.3.1.24
  L-phenylalanine = (E)-cinnamate + NH4(+) [RHEA:21384]
  Location: Cytoplasm
  Evidence for the pathway: by similarity
